BVR-PKCD-ERK2 complex
Homo sapiens, CORUM

The BVR-PKCdelta-ERK2 ternary complex is essential for ERK2 signal transduction and activation of genes are linked to cell proliferation and cancer. MEK1/2 and the protein phosphatase PP2A were also present in the complex. hBVR and ERK2 were phosphorylated by PKCdelta. hBVR was required for the activation of PKCdelta and its interaction with ERK2. The C-terminal phenylalanine residues of PKCdelta (Phe(660), Phe(663), and Phe(665)) were necessary for binding to ERK2 but not for hBVR binding. Formation of the hBVR-PKCdelta-ERK2 complex required the hBVR docking site for ERK, FXFP (DEF, C-box) and D(delta)-box (ILXXLXL) motifs.

Synonyms: BLVRA-MAPK1-PRKCD complex
Functions: cell population proliferation; regulation of ERK1 and ERK2 cascade
Cell line: HEK293A cells
Purification: coimmunoprecipitation; fluorescence technology
Reference: PMID 22065579

Subunits (3):
- BLVRA (biliverdin reductase A): Biliverdin reductase A
- MAPK1 (mitogen-activated protein kinase 1): Mitogen-activated protein kinase 1
- PRKCD (protein kinase C delta): Protein kinase C delta type
